Type: protein
Organism: Homo sapiens

Curated causal relations that act on it:
LYN (Tyrosine-protein kinase Lyn) up-regulates the activity of [this protein] by phosphorylation.
  Evidence (PMID 32323266; Homo sapiens, B-lymphocyte): An adaptor protein Dok-3 mediates the suppressive function of LYN. The Dok-3 phosphorylated by LYN upon BCR stimulation forms a complex with GRB2, which allows it to enter into the signalosome and associate with activation of SHIP protein. This translocation facilitates the efficient inhibition of PLCc2 and SYK from activation, subsequently resulting in the suppression of downstream Ca2+ signaling.

Regulated entity: DOK3
Identifier: Q7L591
Protein name: Docking protein 3